MNXR129957: thioredoxin-disulfide reductase (NADPH)

Reaction: duroquinol (MNXM165173) + 2 NADP(+) (MNXM5) = duroquinone (MNXM17440) + 2 NADPH (MNXM738702)
Not balanced or not checked.
EC numbers: 1.8.1.9 (thioredoxin-disulfide reductase (NADPH))

The same reaction in each source database:
- SABIO-RK 10695: 2 H+ + 2 NADPH + Duroquinone = 2 NADP+ + Tetramethyl-hydroquinone
